Emerging Role of Adipose Tissue Hypoxia in Obesity and Insulin Resistance
Emerging Role of Adipose Tissue Hypoxia in Obesity and Insulin Resistance. Jianping Ye. Int J Obes (Lond). ;33(1):54-66. PMC2650750, Fig. 1

Hypoxia and FFAs in obesity lead to activation of NF-kB pathway, which induces expression of inflammatory cytokines (TNF-a, IL-1, IL-6, et al) in adipose tissue. Through receptor-mediated signal transduction, these cytokines activates serine kinases including IKK, JNK, PKC and p70S6K to inhibit IRS-1 function. NF-kB inhibits PPARγ function through nuclear corepressor and results in suppression of the gene transcription of CAP and IRS-2, which are signaling molecules in PI(3)K-independent and -dependent signaling pathways for insulin-induced GLUT4 translocation. Hypoxia also induces FFA level through lipolysis.

Text mining of the figure suggests these Homo sapiens genes: PIK3R6, PIK3R3, PRKCB, PIK3CG, PRKD3, PRKCA, PRKCQ, PRKCZ, NFKB1, RPS6KB2, RPS6KB1, SLC2A4, PIK3CD, PIK3CB, AKT2, MAPK10, AKT1, AKT3, PRKCI, PRKCE, MAPK8, PIK3R5, MAPK9, IKBKB, IRS2, PRKCG, PRKCD, PIK3R4, PIK3CA, PRKCH, IRS1
